BCAT2
Organism: Homo sapiens

Complexes listed under this subunit:
HT_SC_Cluster398: BCAT2, BCAT1 [Compleat]
HT_DM_Cluster293: BCAT2, BCAT1, LIPT1 [Compleat; PMID 22036573]
BCAT2 x2 [PDB; PDB:2hhf, PDB:2hdk, PDB:1ekv, PDB:5i5s, PDB:2hg8, PDB:5i5t, PDB:5bww, PDB:6prx]